Drug: Samarium Sm 153 lexidronam pentasodium (USAN)
KEGG drug D05795
Also called: Samarium (153Sm) lexidronam sodium (JAN); Quadramet (TN)

[Properties]
* Formula: C6H12N2O12P4. Sm. 5Na
* Exact mass: 695.8050
* Mol weight: 693.37

[Efficacy]
* Antineoplastic, Radioactive agent

[Classification]
* Anatomical Therapeutic Chemical (ATC) classification > V VARIOUS > V10 THERAPEUTIC RADIOPHARMACEUTICALS > V10B PAIN PALLIATION (BONE SEEKING AGENTS) > V10BX Various pain palliation radiopharmaceuticals > V10BX02 Samarium (153Sm) lexidronam
* New drug approvals in Europe [br08329.html] > European public assessment reports (EPAR) authorised medicine

[Comment]
* ATC code: V10BX02
* Chemical structure group: DG01196

[Cross-references]
* CAS: 160369-78-8
* PubChem: 47207456
* LigandBox: D05795
